STK40: innate immunity interactions
Curated in InnateDB. Organism: Homo sapiens.

APP interacts with STK40 (physical association). protein array, PMID 21832049
ZNF397 interacts with STK40 (physical association). anti tag coimmunoprecipitation, epithelial cell, embryonic kidney cell line, PMID 26186194